Pathway: pyruvate fermentation to lactate
Organism: Latilactobacillus sakei subsp. sakei (strain 23K) (Lactobacillus sakei subsp. sakei)

Class: Fermentation

Sub-pathway: (S)-lactate from pyruvate
Step 1 of 1: L-lactate dehydrogenase, gene ldh (LCA_1606), UniProt Q38V71, EC 1.1.1.27
  (S)-lactate + NAD(+) = pyruvate + NADH + H(+) [RHEA:23444]
  Regulation: Allosterically activated by fructose 1,6-bisphosphate (FBP).
  Location: Cytoplasm
  Function: Catalyzes the conversion of lactate to pyruvate.
  Evidence for the pathway: by sequence model
